# (+)-bornyl-diphosphate lyase (decyclizing)
KEGG reaction R02007

Equation:
(+)-Bornyl diphosphate <=> Geranyl diphosphate

Compounds:
Geranyl diphosphate (C00341, C10H20O7P2)
(+)-Bornyl diphosphate (C03190, C10H20O7P2)

Substrate-product pairs:
Geranyl diphosphate / (+)-Bornyl diphosphate (RC00636)

Pathways:
Monoterpenoid biosynthesis (map00902)
Metabolic pathways (map01100)
Biosynthesis of secondary metabolites (map01110)

Enzymes:
(+)-bornyl diphosphate synthase (EC 5.5.1.8)

Orthologs:
bornyl diphosphate synthase (K15098)

Cross-references:
RHEA: 18212
